Fatty acid biosynthesis in Acidovorax ebreus (strain TPSY) (Diaphorobacter sp. (strain TPSY))

Class: Lipid metabolism

Member: Acyl carrier protein, gene acpP (Dtpsy_2630), UniProt B9MDQ6
  Location: Cytoplasm
  Function: Carrier of the growing fatty acid chain in fatty acid biosynthesis.
  Evidence for the pathway: by sequence model
Member: Beta-ketoacyl-[acyl-carrier-protein] synthase III, gene fabH (Dtpsy_2633), UniProt B9MDQ9, EC 2.3.1.180
  malonyl-[ACP] + acetyl-CoA + H(+) = 3-oxobutanoyl-[ACP] + CO2 + CoA [RHEA:12080]
  Location: Cytoplasm
  Function: Catalyzes the condensation reaction of fatty acid synthesis by the addition to an acyl acceptor of two carbons from malonyl-ACP. Catalyzes the first condensation reaction which initiates fatty acid synthesis and may therefore play a role in governing the total rate of fatty acid production. Possesses both acetoacetyl-ACP synthase and acetyl transacylase activities. Its substrate specificity determines the biosynthesis of branched-chain and/or straight-chain of fatty acids.
  Evidence for the pathway: by sequence model
